MNXR190436: S adenosyl L methionine3 hexaprenyl 4 5 dihydroxylate O methyltransferase mitochondrial

Reaction: S-adenosyl-L-homocysteine + H(+) + 4-hydroxy-3-methoxy-5-(all-trans-hexaprenyl)benzoate = S-adenosyl-L-methionine + 3,4-dihydroxy-5-(all-trans-hexaprenyl)benzoate
Mass and charge balanced.
Compounds:
- S-adenosyl-L-homocysteine (MNXM1102167; chebi:57856), C14H20N6O5S, charge 0, SMILES NC1=NC=NC2=C1N=CN2[C@@H]1O[C@H](CSCC[C@H]([NH3+])C(=O)[O-])[C@@H](O)[C@H]1O
- H(+) (MNXM1; mnx:PROTON), H, charge 1, SMILES [H+]
- 4-hydroxy-3-methoxy-5-(all-trans-hexaprenyl)benzoate (MNXM3166; chebi:57916), C38H55O4, charge -1, SMILES COC1=CC(C(=O)[O-])=CC(C/C=C(\C)CC/C=C(\C)CC/C=C(\C)CC/C=C(\C)CC/C=C(\C)CCC=C(C)C)=C1O
- S-adenosyl-L-methionine (MNXM1363767; chebi:59789), C15H23N6O5S, charge 1, SMILES C[S+](CC[C@H]([NH3+])C(=O)[O-])C[C@H]1O[C@@H](N2C=NC3=C2N=CN=C3N)[C@H](O)[C@@H]1O
- 3,4-dihydroxy-5-(all-trans-hexaprenyl)benzoate (MNXM2783; chebi:58373), C37H53O4, charge -1, SMILES CC(C)=CCC/C(C)=C/CC/C(C)=C/CC/C(C)=C/CC/C(C)=C/CC/C(C)=C/CC1=CC(C(=O)[O-])=CC(O)=C1O
EC numbers: 2.1.1.114 (polyprenyldihydroxybenzoate methyltransferase)

The same reaction in each source database:
- BiGG 3DH5HPBMTm (S adenosyl L methionine3 hexaprenyl 4 5 dihydroxylate O methyltransferase mitochondrial): 3 Hexaprenyl 4 hydroxy 5 methoxybenzoate C38H55O4 + S-Adenosyl-L-homocysteine + H+ = 3 Hexaprenyl 4 5 dihydroxybenzoate C37H53O4 + S-Adenosyl-L-methionine
- KEGG R04711 (S-adenosyl-L-methionine:3-hexaprenyl-4,5-dihydroxylate O-methyltransferase): S-Adenosyl-L-methionine + 3-Hexaprenyl-4,5-dihydroxybenzoate <=> S-Adenosyl-L-homocysteine + 3-Hexaprenyl-4-hydroxy-5-methoxybenzoate + H+
- MetaCyc RXN-20172 (hexaprenyldihydroxybenzoate methyltransferase; DHHB methyltransferase; DHHB-MT): S-adenosyl-L-methionine + 3-all trans-hexaprenyl-4,5-dihydroxybenzoate => 3-all trans-hexaprenyl-4-hydroxy-5-methoxybenzoate + S-adenosyl-L-homocysteine + H+
- Rhea 14121: 3,4-dihydroxy-5-(all-trans-hexaprenyl)benzoate + S-adenosyl-L-methionine = 4-hydroxy-3-methoxy-5-(all-trans-hexaprenyl)benzoate + S-adenosyl-L-homocysteine + H(+)
- ModelSEED rxn03224 (S-adenosyl-L-methionine:3-hexaprenyl-4,5-dihydroxylate O-methyltransferase; 3,4-dihydroxy-5-hexaprenylbenzoate methyltransferase; DHHB methyltransferase; DHHB-MT; Dihydroxyhexaprenylbenzoate methyltransferase; O-methyltransferase; R04711; S-adenosyl-L-methionine:3-hexaprenyl-4,5-dihydroxylate; hexaprenyldihydroxybenzoate methyltransferase): S-Adenosyl-L-methionine + 3-Hexaprenyl-4,5-dihydroxybenzoate = S-Adenosyl-homocysteine + H+ + 3-Hexaprenyl-4-hydroxy-5-methoxybenzoate
- ModelSEED rxn17404 (hexaprenyldihydroxybenzoate methyltransferase; 2.1.1.114-RXN.m; 3,4-dihydroxy-5-hexaprenylbenzoate methyltransferase; DHHB methyltransferase; DHHB-MT; Dihydroxyhexaprenylbenzoate methyltransferase; O-methyltransferase; S-adenosyl-L-methionine:3-hexaprenyl-4,5-dihydroxylate; S-adenosyl-L-methionine:3-hexaprenyl-4,5-dihydroxylate O-methyltransferase): S-Adenosyl-L-methionine + 3-Hexaprenyl-4,5-dihydroxybenzoate = S-Adenosyl-homocysteine + H+ + 3-Hexaprenyl-4-hydroxy-5-methoxybenzoate
